Ccnb1: innate immunity interactions
Curated in InnateDB. Organism: Mus musculus.

Complex of 3 interactors (physical association). affinity chromatography technology, PMID 17283331
Rela interacts with Ccnb1 (physical association). chromatin immunoprecipitation assay, B cell, bone marrow, PMID 25362179
Relb interacts with Ccnb1 (physical association). chromatin immunoprecipitation assay, B cell, bone marrow, PMID 25362179